# MACROH2A2
Organism: Homo sapiens

Complexes listed under this subunit:
- MACROH2A2 x4 [PDB; PDB:6fy5, PDB:2xd7]